Regulon: ScrR regulon
Organism: Streptococcus gallolyticus UCN34
Source: RegPrecise 3
Regulator type: Transcription factor
Regulation mode: repressor
Size: 4 genes in 2 operons
Method: comparative genomics reconstruction; positions are relative to the first gene's start codon
Biological process: Sucrose utilization
Effector: Sucrose-6-phosphate
Regulator family: LacI
Regulator locus tag: GALLO_1894
Regulog: ScrR - Streptococcaceae

Regulated operons:
Operon scrB-scrR
  Site: TATGTCAAGCGTTTATCATA at -109 (score 6.3)
  scrB (GALLO_1893): Sucrose-6-phosphate hydrolase (EC 3.2.1.26)
  scrR (GALLO_1894): Sucrose utilization regulator ScrR, LacI family
Operon scrA-scrK
  Site: TATGATAAACGCTTGACATA at -109 (score 6.4)
  scrA (GALLO_1892): Sucrose-specific PTS system, EIIABC component (EC 2.7.1.69)
  scrK (GALLO_1891): Fructokinase (EC 2.7.1.4)
